Regulon: cg1648 regulon
Species: Corynebacterium glutamicum ATCC 13032
Database: Abasy Atlas

Repressed targets (6):
- cg1652, alkylphosphonate ABC transporter phosphate-binding protein: weak evidence
- cg1653, hypothetical protein: weak evidence
- cg1650, ABC-type phosphate/phosphonate transport system, permease component: weak evidence
- cg1649, ABC-type phosphate/phosphonate transport system, permease component: weak evidence
- cg1648: weak evidence
- phnC (cg1651), ABC-type phosphate/phosphonate transport system, ATPase component: weak evidence
